# CCRL2
Organism: Homo sapiens
Identifier: O00421
Protein name: C-C chemokine receptor-like 2

Regulation collected from pathway and interaction resources:
1. CCL19 (C-C motif chemokine 19) activates CCRL2 [CellPhoneDB, CellTalkDB, Fantom5, Guide2Pharma, ICELLNET, InnateDB, KEGG, Ramilowski2015, connectomeDB2020, iTALK, scConnect; PMID 20002784, 22633458]
2. RARRES2 (Retinoic acid receptor responder protein 2) acts on CCRL2 [CellPhoneDB, CellTalkDB, Cellinker, Fantom5, ICELLNET, Ramilowski2015, STRING, connectomeDB2020, iTALK; PMID 18794339, 14675762]
3. Signalling regulators without a cited paper, each activates CCRL2: CCL1, CCL13, CCL21, CCL25, CCL8, SCYL1 [KEGG]
4. Signalling regulators without a cited paper, each acts on CCRL2: CCL5 [CellTalkDB]
5. AR (Androgen receptor) regulates transcription of CCRL2 [HTRIdb; PMID 20610535]
6. FOXP3 (Forkhead box protein P3) regulates transcription of CCRL2 [HTRIdb; PMID 20554955]
7. GATA2 (Endothelial transcription factor GATA-2) induces transcription of CCRL2 [DoRothEA-A, HOCOMOCO, ORegAnno, PAZAR, DoRothEA confidence A; PMID 22951020]

Intercellular roles and location: cell surface, extracellular, intracellular, plasma membrane, plasma membrane transmembrane, receptor, transmembrane